MNXR159441: Lipoate protein ligase 2

Reaction: N-Lipoyl gcvh protein + Lipoyl-adenylate = GcvH N6-(lipoyl)lysine + AMP
Not balanced or not checked.

The same reaction in each source database:
- BiGG LPL2 (Lipoate protein ligase 2): AMP C10H12N5O7P + 2 H+ + GcvH N6-(lipoyl)lysine = Lipoyl-adenylate + N-Lipoyl gcvh protein
